Organism: Homo sapiens

Receptors in cell-cell communication lists:
- TEK (Angiopoietin-1 receptor): listed by Kirouac 2010

Ligand: angiopoietin-like 1 (ANGPTL1)